Relations of Homo sapiens ZFP42 in Comparative Toxicogenomics Database, through Pathway Commons
Gene-to-gene relations here were derived automatically, often by joining two papers through a shared chemical. They need not mean that one gene acts on the other.

ZFP42 has its expression controlled by NOG [PMID 27188386].
ZFP42 has its state changed by CXCL8 [PMID 25435355, 28238931]; HSPA1A [PMID 25435355, 31730894].
ZFP42 is affected by N(alpha)-methyl-L-tryptophan [PMID 31054353]; all-trans-retinoic acid [PMID 16604517, 21934132, 22466603]; arsenite(3-) [PMID 23974009]; belinostat [PMID 26272509, 27188386]; benzo[a]pyrene [PMID 25435355, 27901495]; dorsomorphin [PMID 27188386]; entinostat [PMID 26272509, 27188386]; indometacin [PMID 24737281]; malathion [PMID 37047231]; methylmercury chloride [PMID 23179753, 27188386, 28001369]; panobinostat [PMID 26272509, 27188386]; paracetamol [PMID 26690555]; sodium arsenite [PMID 34032870]; trichostatin A [PMID 24935251, 26272509, 27188386]; valproic acid [PMID 23179753, 24383497, 25979313, 26272509, 27188386, 28001369]; vorinostat [PMID 26272509, 27188386].